Rpl12 (MGI:MGI:98002)
GO-CAM causal activity model. Organism: Mus musculus.

Annotated activities:
- Rpl12 has protein binding [physical interaction: PMID 11809816]
Other statements:
- Rpl12 (located in cytoplasm) [direct assay: PMID 11809816]
- Rpl12 (located in nucleolus) [direct assay: PMID 11809816]
- Rpl12 (located in nucleus) [direct assay: PMID 11809816]